Caption: Study design and analytical framework for investigating the relationship of physical activity and sedentary behaviors with plasma proteins and incident all-cause dementia. The framework consists of four main components: 1) Phenotypic (conventional observational) associations: Analysis of associations between PA/SB measures and 2911 plasma proteins from the UK Biobank, with sample sizes ranging from n = 9496 to n = 39,160. 2) Pathway enrichment analyses: Identification of protein signaling pathways, Gene Ontology (GO) biological processes, and GO molecular functions enriched among the associated proteins. 3) Bidirectional Mendelian randomization: Examination of causal relationships between PA and proteins using genetic instruments (SNPs) for both PA and protein levels, employing Mendelian randomization methods such as Inverse Variance Weighted (IVW), Wald Ratio, and MR-Egger. 4) Mediation and interaction analyses: Assessment of the direct, indirect, mediated interaction, and interaction effects of PA-associated proteins on the risk of clinically diagnosed incident all-cause dementia. (Created with BioRender.com)
Paper: Plasma Proteomic Signatures of Physical Activity Provide Insights into Biological Impacts and its Protective Role against Dementia. GAYATRI ARANI, et al. Med Sci Sports Exerc. 2026 Jan 23;58(6). PMC13117553, F1
Pathway figure: Study design and analytical framework for investigating the relationship of physical activity and sedentary behaviors with plasma proteins and incident all-cause dementia
